Reaction: L-aspartate (MNXM1364497) + N-terminal L-alpha-amino-acid residue (MNXM729029) = a [peptide] with N-terminal beta aspartate (MNXM743794) + H2O (WATER)
Mass and charge balanced.
Compounds:
- L-aspartate (MNXM1364497; chebi:29991), C4H6NO4, charge -1, SMILES [NH3+][C@@H](CC(=O)[O-])C(=O)[O-]
- N-terminal L-alpha-amino-acid residue (MNXM729029; chebi:78597), C2H4NO*2, charge 1, SMILES [*]C(=O)[C@H]([*])[NH3+]
- a [peptide] with N-terminal beta aspartate (MNXM743794; metacycM:Beta-Aspartyl-Peptides), C6H8N2O4*2, charge 0, SMILES [*]C(=O)C([*])NC(=O)C[C@H]([NH3+])C(=O)[O-]
- H2O (WATER; mnx:WATER), H2O, charge 0, SMILES [H]O[H]

The same reaction in each source database:
- MetaCyc: a [peptide] with N-terminal beta aspartate + H2O => L-aspartate + a peptide

Names: beta-aspartyl-peptidase
EC numbers: 3.4.19.5 (beta-aspartyl-peptidase)
Source identifiers: MetaCyc 3.4.19.5-RXN
MetaNetX MNXR115465
